# Marnetegragene autotemcel (USAN/INN)
KEGG drug D13356
Also called: Kresladi (TN)

Properties:
  Type: Cellular therapy product

Efficacy:
  Hereditary disorder therapeutic agent

Diseases:
  Leukocyte adhesion deficiency-I (biallelic variants in ITGB2)

Targets:
  ITGB2 (CD18)

Pathways of the targets:
  Cell adhesion molecule (CAM) interaction (hsa04514)
  IgSF CAM signaling (hsa04517)
  Integrin signaling (hsa04518)
  Complement and coagulation cascades (hsa04610)
  Neutrophil extracellular trap formation (hsa04613)
  Leukocyte transendothelial migration (hsa04670)

Classification:
  Target-based classification of drugs > Cell surface molecules and ligands > Cell adhesion molecules: other families > Integrins > ITGB2 (CD18)

Comment:
  Treatment of severe leukocyte adhesion deficiency-1
  Product: D13356<US>

Cross-references:
  PubChem: 530451555
